Oliveira2022 - GSM Model of the Xylella fastidiosa’s_iMS508 (BioModels MODEL2205020002): Terpenoid backbone biosynthesis
Organism: Xylella fastidiosa
13 reactions and 10 genes.

1. Pyruvate+D-Glyceraldehyde3-phosphate=>1-Deoxy-D-xylulose5-phosphate+CO2 (R05636__cytop), EC 2.2.1.7
   D-Glyceraldehyde 3-phosphate + Pyruvate -> CO2 + 1-Deoxy-D-xylulose 5-phosphate  (cytoplasmic)
   Genes: dxs [B9J09_RS03685]
   KEGG R05636

2. 1-Deoxy-D-xylulose5-phosphate+NADPH+H+=>2-C-Methyl-D-erythritol4-phosphate+NADP+ (R05688__cytop), EC 1.1.1.267
   NADPH + 1-Deoxy-D-xylulose 5-phosphate + H+ -> NADP+ + 2-C-Methyl-D-erythritol 4-phosphate  (cytoplasmic)
   Genes: B9J09_RS09415
   KEGG R05688

3. 2-C-Methyl-D-erythritol4-phosphate+CTP<=>4-(Cytidine5'-diphospho)-2-C-methyl-D-erythritol+Diphosphate (R05633__cytop), EC 2.7.7.60
   CTP + 2-C-Methyl-D-erythritol 4-phosphate <-> Diphosphate + 4-(Cytidine 5\'-diphospho)-2-C-methyl-D-erythritol  (cytoplasmic)
   Genes: ispD [B9J09_RS08265]
   KEGG R05633

4. 4-(Cytidine5'-diphospho)-2-C-methyl-D-erythritol+ATP=>2-Phospho-4-(cytidine5'-diphospho)-2-C-methyl-D-erythritol+ADP (R05634__cytop), EC 2.7.1.148
   ATP + 4-(Cytidine 5\'-diphospho)-2-C-methyl-D-erythritol -> ADP + 2-Phospho-4-(cytidine 5\'-diphospho)-2-C-methyl-D-erythritol  (cytoplasmic)
   Genes: ispE [B9J09_RS11320]
   KEGG R05634

5. 2-Phospho-4-(cytidine5'-diphospho)-2-C-methyl-D-erythritol=>2-C-Methyl-D-erythritol2,4-cyclodiphosphate+CMP (R05637__cytop), EC 4.6.1.12
   2-Phospho-4-(cytidine 5\'-diphospho)-2-C-methyl-D-erythritol -> 2-C-Methyl-D-erythritol 2,4-cyclodiphosphate + CMP  (cytoplasmic)
   Genes: ispF [B9J09_RS08260]
   KEGG R05637

6. 1-Hydroxy-2-methyl-2-butenyl4-diphosphate+H2O+Oxidizedflavodoxin<=>2-C-Methyl-D-erythritol2,4-cyclodiphosphate+Reducedflavodoxin (R10859__cytop), EC 1.17.7.3
   1-Hydroxy-2-methyl-2-butenyl 4-diphosphate + Oxidized flavodoxin + H2O <-> 2-C-Methyl-D-erythritol 2,4-cyclodiphosphate + Reduced flavodoxin  (cytoplasmic)
   Genes: B9J09_RS10995
   KEGG R10859

7. Geranyldiphosphate+Isopentenyldiphosphate=>Diphosphate+trans,trans-Farnesyldiphosphate (R02003__cytop), EC 2.5.1.10
   Geranyl diphosphate + Isopentenyl diphosphate -> Diphosphate + trans,trans-Farnesyl diphosphate  (cytoplasmic)
   Genes: B9J09_RS02580
   KEGG R02003

8. trans,trans-Farnesyldiphosphate+8Isopentenyldiphosphate=>di-trans,poly-cis-Undecaprenyldiphosphate+8Diphosphate (R06447__cytop), EC 2.5.1.31
   8 Isopentenyl diphosphate + trans,trans-Farnesyl diphosphate -> 8 Diphosphate + di-trans,poly-cis-Undecaprenyl diphosphate  (cytoplasmic)
   Genes: uppS [B9J09_RS09405]
   KEGG R06447

9. trans,trans-Farnesyldiphosphate+5Isopentenyldiphosphate<=>all-trans-Octaprenyldiphosphate+5Diphosphate (R09248__cytop), EC 2.5.1.90
   5 Isopentenyl diphosphate + trans,trans-Farnesyl diphosphate <-> 5 Diphosphate + all-trans-Octaprenyl diphosphate  (cytoplasmic)
   Genes: B9J09_RS07815
   KEGG R09248

10. trans,trans-Farnesyldiphosphate+Isopentenyldiphosphate=>Diphosphate+Geranylgeranyldiphosphate (R02061__cytop), EC 2.5.1.29
   Isopentenyl diphosphate + trans,trans-Farnesyl diphosphate -> Diphosphate + Geranylgeranyl diphosphate  (cytoplasmic)
   Genes: B9J09_RS02580
   KEGG R02061

11. Dimethylallyldiphosphate+2Oxidizedferredoxin+H2O<=>1-Hydroxy-2-methyl-2-butenyl4-diphosphate+2Reducedferredoxin+2H+ (R08210__cytop), EC 1.17.7.4
   Dimethylallyl diphosphate + 2 Oxidized ferredoxin + H2O <-> 1-Hydroxy-2-methyl-2-butenyl 4-diphosphate + 2 Reduced ferredoxin + 2 H+  (cytoplasmic)
   Genes: ispH [B9J09_RS02975]
   KEGG R08210

12. 1-Hydroxy-2-methyl-2-butenyl4-diphosphate+2Reducedferredoxin+2H+=>Isopentenyldiphosphate+2Oxidizedferredoxin+H2O (R05884__cytop), EC 1.17.7.4
   1-Hydroxy-2-methyl-2-butenyl 4-diphosphate + 2 Reduced ferredoxin + 2 H+ -> Isopentenyl diphosphate + 2 Oxidized ferredoxin + H2O  (cytoplasmic)
   Genes: ispH [B9J09_RS02975]
   KEGG R05884

13. Dimethylallyldiphosphate+Isopentenyldiphosphate=>Diphosphate+Geranyldiphosphate (R01658__cytop), EC 2.5.1.1
   Dimethylallyl diphosphate + Isopentenyl diphosphate -> Geranyl diphosphate + Diphosphate  (cytoplasmic)
   Genes: B9J09_RS02580
   KEGG R01658